MTMR8 (Homo sapiens): relations recorded in Comparative Toxicogenomics Database
Pathway Commons computed the links between genes from records about chemicals. Many just mean that two genes share a chemical or a treatment in the cited papers.

MTMR8 is affected by CGP 52608 [PMID 28238834]; CH-223191 [PMID 29704546]; N(alpha)-methyl-L-tryptophan [PMID 31054353]; all-trans-retinoic acid [PMID 20530235, 33167477]; benzo[a]pyrene [PMID 22316170, 27901495]; sodium arsenite [PMID 29301061].
MTMR8 is in a complex with RORA.